Olfr437 (MGI:MGI:3030271)
Organism: Mus musculus
Type: Gene Ontology causal activity model

Annotated activities:
- Or2a52 acts causally upstream of or within sensory perception of smell [PMID 14611657]
- Or2a52 acts causally upstream of or within G protein-coupled receptor signaling pathway [PMID 14611657]
- Or2a52 has olfactory receptor activity [PMID 14611657]
Other statements:
- Or2a52 (located in membrane) [PMID 14611657]